Pathway: L-proline biosynthesis
Organism: Campylobacter jejuni subsp. jejuni serotype O:6 (strain 81116 / NCTC 11828)

Class: Amino-acid biosynthesis

Sub-pathway: L-glutamate 5-semialdehyde from L-glutamate
Step 1 of 2: Glutamate 5-kinase, gene proB (C8J_0090), UniProt A8FJQ2, EC 2.7.2.11
  L-glutamate + ATP = L-glutamyl 5-phosphate + ADP [RHEA:14877]
  Location: Cytoplasm
  Function: Catalyzes the transfer of a phosphate group to glutamate to form L-glutamate 5-phosphate.
  Evidence for the pathway: by sequence model
